Drug: Memantine (INN)
KEGG drug D08174
Also called: Exiba (TN)

Properties
* Formula: C12H21N
* Exact mass: 179.1674
* Mol weight: 179.30

Efficacy
* Dementia therapeutic agent, NMDA receptor antagonist

Pathways of the targets
* Neuroactive ligand-receptor interaction (hsa04080)
* Glutamatergic synapse (hsa04724)
* Alzheimer disease (hsa05010)

Metabolism
* Transporter: SLC22A2

Class
* Neuropsychiatric agent
* DG01498  NMDA receptor antagonist
* DG01968  Antidementia agent
* Transporter substrate
* DG02854  SLC22A2 substrate

Classification
* Anatomical Therapeutic Chemical (ATC) classification > N NERVOUS SYSTEM > N06 PSYCHOANALEPTICS > N06D ANTI-DEMENTIA DRUGS > N06DX Other anti-dementia drugs > N06DX01 Memantine
* Drug groups > Neuropsychiatric agent > DG01498  NMDA receptor antagonist > DG00986  Memantine
* Drug groups > Neuropsychiatric agent > DG01968  Antidementia agent > DG00986  Memantine
* Drug groups > Transporter substrate > DG02854  SLC22A2 substrate > DG00986  Memantine
* Target-based classification of drugs > Ion channels > Ligand-gated ion channels > Glutamate (ionotropic), NMDA > GRIN (NMDAR)
* New drug approvals in Europe [br08329.html] > European public assessment reports (EPAR) authorised medicine
* Drug metabolizing enzymes and transporters [br08309.html] > Drug transporters

Comment
* adamantane derivative
* Same as: C13736
* ATC code: N06DX01
* Chemical structure group: DG00986
* Product (DG00986): D04905<JP/US>
* Product (mixture): D11387<US>

Cross-references
* CAS: 19982-08-2
* PubChem: 96024864
* ChEBI: 64312
* PDB-CCD: 377[PDBj]
* LigandBox: D08174
* J-GLOBAL: J13.646H
